A KEGG ortholog group

This ortholog is Suoliviridae exonuclease.
KEGG ortholog K27727
